Left side:
- 5alpha-pregnan-20beta-ol-3-one [5α-pregan-20β-ol-3-one]: CHEBI:78594; formula C21H34O2, charge 0; SMILES C[C@@H](O)[C@H]1CC[C@H]2[C@@H]3CC[C@H]4CC(=O)CC[C@]4(C)[C@H]3CC[C@]12C
- NAD(+) [NAD(1−)]: CHEBI:57540; formula C21H26N7O14P2, charge -1; SMILES NC(=O)c1ccc[n+]([C@@H]2O[C@H](COP(=O)([O-])OP(=O)([O-])OC[C@H]3O[C@@H](n4cnc5c(N)ncnc54)[C@H](O)[C@@H]3O)[C@@H](O)[C@H]2O)c1
Right side:
- 5alpha-pregnane-3,20-dione [5α-pregnane-3,20-dione]: CHEBI:28952; formula C21H32O2, charge 0; SMILES CC(=O)[C@H]1CC[C@H]2[C@@H]3CC[C@H]4CC(=O)CC[C@]4(C)[C@H]3CC[C@]12C
- NADH [NADH(2−)]: CHEBI:57945; formula C21H27N7O14P2, charge -2; SMILES NC(=O)C1=CN([C@@H]2O[C@H](COP(=O)([O-])OP(=O)([O-])OC[C@H]3O[C@@H](n4cnc5c(N)ncnc54)[C@H](O)[C@@H]3O)[C@@H](O)[C@H]2O)C=CC1
- H(+) [hydron]: CHEBI:15378; formula H, charge 1; SMILES [H+]
Reaction SMILES (left to right): [H][C@@]12CC[C@]3([H])[C@]([H])(CC[C@@]4(C)[C@@]3([H])CC[C@]4([H])[C@@H](C)O)[C@@]1(C)CCC(=O)C2.NC(=O)C1=CC=C[N+]([C@@H]2O[C@H](COP(=O)([O-])OP(=O)([O-])OC[C@H]3O[C@@H](N4C=NC5=C4N=CN=C5N)[C@H](O)[C@@H]3O)[C@@H](O)[C@H]2O)=C1>>[H][C@@]12CC[C@]3([H])[C@]([H])(CC[C@]4(C)[C@@H](C(C)=O)CC[C@@]34[H])[C@@]1(C)CCC(=O)C2.NC(=O)C1=CN([C@@H]2O[C@H](COP(=O)([O-])OP(=O)([O-])OC[C@H]3O[C@@H](N4C=NC5=C4N=CN=C5N)[C@H](O)[C@@H]3O)[C@@H](O)[C@H]2O)C=CC1.[H+]
Status: approved, chemically balanced.

Enzymes curated in Swiss-Prot (5 proteins, 5 organisms):
- Drosophila melanogaster (Fruit fly): scu, 3-hydroxyacyl-CoA dehydrogenase type-2 (O18404; physiological direction left-to-right; experimental; PMID:12917011)
- Homo sapiens (Human): HSD17B10, 3-hydroxyacyl-CoA dehydrogenase type-2 (Q99714; physiological direction left-to-right; experimental; PMID:12917011)
- Bos taurus (Bovine): HSD17B10, 3-hydroxyacyl-CoA dehydrogenase type-2 (O02691; physiological direction left-to-right; by similarity)
- Mus musculus (Mouse): Hsd17b10, 3-hydroxyacyl-CoA dehydrogenase type-2 (O08756; physiological direction left-to-right; by similarity)
- Rattus norvegicus (Rat): Hsd17b10, 3-hydroxyacyl-CoA dehydrogenase type-2 (O70351; physiological direction left-to-right; by similarity)

Literature: PMID:12917011

These participants make up RHEA:42008: 5alpha-pregnan-20beta-ol-3-one + NAD(+) = 5alpha-pregnane-3,20-dione + NADH + H(+)
